Type: synthetic organic

Targets:
GABAA receptor α1 subunit [GABRA1] (agonist, full agonist, non-selective; human)
GABAA receptor α2 subunit [GABRA2] (agonist, non-selective; human)
GABAA receptor α3 subunit [GABRA3] (agonist, non-selective; human)
GABAA receptor α4 subunit [GABRA4] (agonist, full agonist, non-selective; human)
GABAA receptor α5 subunit [GABRA5] (agonist, full agonist, non-selective; human)
GABAA receptor α6 subunit [GABRA6] (agonist, full agonist, non-selective; human)

Ligand: [3H]muscimol